Colon cancer cells
Organism: Homo sapiens
Source: UniProt tissue, tissue

Members (3):
- CCNP, ITPRID2, LRATD1